1-PHOSPHATIDYL-1D-MYO-INOSITOL-35-BISPH (cpd21783) in ModelSEED biochemistry

formula C11H14O19P3R2, charge -5; SMILES *C(=O)OC[C@H](COP(=O)([O-])O[C@@H]1[C@H](O)[C@H](OP(=O)([O-])[O-])[C@@H](O)[C@H](OP(=O)([O-])[O-])[C@H]1O)OC(*)=O

Synonyms: 1-phosphatidyl-1D-myo-inositol 3,5-bisphosphate; PtdIns(3,5)P2

MetaCyc 1-PHOSPHATIDYL-1D-MYO-INOSITOL-35-BISPH

Formed in:
- ATP + CPD-177 <=> ADP + H+ + 1-PHOSPHATIDYL-1D-MYO-INOSITOL-35-BISPH (rxn17668, EC 2.7.1.150)
Consumed in:
- H2O + 1-PHOSPHATIDYL-1D-MYO-INOSITOL-35-BISPH <=> Phosphate + CPD-177 (rxn21236, EC 3.1.3.-)
- H2O + 1-PHOSPHATIDYL-1D-MYO-INOSITOL-35-BISPH <=> Phosphate + 1-PHOSPHATIDYL-1D-MYO-INOSITOL-5-PHOSPHA (rxn21260, EC 3.1.3.-, 3.1.3.95)